Relations of Homo sapiens TMX3 in Comparative Toxicogenomics Database, through Pathway Commons
Pathway Commons computed the links between genes from records about chemicals. Many just mean that two genes share a chemical or a treatment in the cited papers.

TMX3 has its expression controlled by NOG [PMID 27188386].
TMX3 has its state changed by AQP7 [PMID 11972053, 32406909]; AQP9 [PMID 11972053, 19341753, 32406909]; AS3MT [PMID 28537708, 32406909]; CTSL [PMID 23968587, 32406909]; GSTO1 [PMID 16930657, 32406909]; PNP [PMID 12928150, 19248796, 32406909]; SLCO1B1 [PMID 16479312, 32406909].
TMX3 is affected by Bisphenol B [PMID 34186270]; Delta(9)-tetrahydrocannabinol [PMID 26504004]; Lactic Acid [PMID 30851411]; N(alpha)-methyl-L-tryptophan [PMID 31054353]; aflatoxin B1 [PMID 20106945]; arsenite(3-) [PMID 32406909]; benzo[a]pyrene [PMID 27901495]; bisphenol A [PMID 23798566, 25047013, 25181051, 29097150]; cadmium atom [PMID 35301059]; copper(II) sulfate [PMID 19549813]; cyclosporin A [PMID 20106945, 25562108]; dicrotophos [PMID 28302478]; dorsomorphin [PMID 27188386]; entinostat [PMID 26272509, 27188386]; ethyl methanesulfonate [PMID 23649840]; formaldehyde [PMID 23649840]; ivermectin [PMID 32959892]; methylmercury chloride [PMID 28001369]; quercetin [PMID 21632981]; testosterone [PMID 33359661]; theophylline [PMID 18951874]; valproic acid [PMID 23179753, 24383497, 26272509, 27188386, 29154799].
TMX3 is in a complex with G3BP1.